Osteoblast and osteoclast function induced by Wnt signalling
Biological mechanisms of bone and cartilage remodelling—genomic perspective. F. Borovecki, et al. Int Orthop. 2007 Dec;31(6):799-805. PMC2266663, F1

Mechanisms of osteoblast and osteoclast function induced by Wnt signalling. a When the pathway is activated, osteoblasts differentiate and through mature osteoblast upregulation of OPG inhibit RANKL-induced osteoclastogenesis preventing bone resorption. b When the pathway is arrested, osteoblast proliferation and differentiation also cease, causing the precursors of mature osteoblasts to activate RANKL. Osteoclastogenesis and bone resorption follow. OPG osteoprotegerin, RANKL receptor activator of NF-κB ligand (modified from [])

Automatic matches of the figure's words to Homo sapiens gene names (unchecked): DKK1, WNT1, WNT2, WNT2B, WNT3, WNT3A, WNT4, WNT6, WNT7A, WNT7B, WNT8A, WNT8B, WNT9A, WNT9B, WNT10A, WNT10B, WNT11, WNT16, WNT5A, WNT5B, SP7, TNFSF11, BTF3P11, TNFRSF11B
